Exploiting the potential of the ubiquitin-proteasome system in overcoming tyrosine kinase inhibitor resistance in chronic myeloid leukemia
Exploiting the potential of the ubiquitin-proteasome system in overcoming tyrosine kinase inhibitor resistance in chronic myeloid leukemia. Xudong Li, et al. Genes Dis. 2024 Sep;11(5):101150. PMC11214299, F3

The role of E3 ligase and deubiquitinases (DUBs) in TKI resistance. For the E3 ligase, CHIP, LRSAM1, and Casitas B-lineage lymphoma (CBL) can directly target the ubiquitination of BCR-ABL and CBL can then affect TKI resistance via PI3K/AKT and JAK/STAT signaling pathway. Down-regulated FBXW7 can overcome TKI resistance by increasing the MYC protein expression and activating p53. On the contrary, low expression of SIAH2 inhibits the MYC expression by up-regulating DYRK2 to overcome TKI resistance. SKP2 can be regulated by EMIL, MYC, and PI3K/AKT/CREB axis and affect TKI resistance by negative control of p27. Besides, the GCA/TRAF6/ULK1 and LZTR1/RAS/MAPK axis can also help to confront TKI resistance. For the DUBs, USP9X, USP7, and USP25 can directly deubiquitinate BCR-ABL and USP10 can indirectly deubiquitinate BCR-ABL via SKP2. BCR-ABL can affect USP47 through RAS/ERK and STAT5 signaling pathways and further positively regulate Y-box binding protein 1 (YB-1). Also, BCR-ABL/STAT5/miR-202-5P axis can regulate USP16 and the latter can influence TKI resistance via caspase-6. Moreover, the miR-146a-5p/USP6/GLS1 axis can help to overcome TKI resistance without BCR-ABL involvement. TKI, tyrosine kinase inhibitor; ULK1, unc-51-like autophagy-activating kinase 1; GCA, grancalcin; LZTR1, leucine zipper-like transcription regulator 1; MAPK, mitogen-activated protein kinase; ERK, extracellular signal-regulated kinase; GLS1, glutaminase 1.

Automatic matches of the figure's words to Homo sapiens gene names (unchecked): CBL, SIAH2, GCA, LZTR1, LRSAM1, FBXW7, DYRK2, TRAF6, MYC, SKP2, ULK1, PTEN, USP7, USP25, USP10, PML, USP9X, USP6, USP15, USP47
